Highest expressed genes based on mRNA abundance

Organism: Plasmodium falciparum 3D7
Source: Malaria Parasite Metabolic Pathways (MPMP)

Proteins in the map:
- PF3D7_1015900: enolase
- PF3D7_1462800: glyceraldehyde-3-phosphate dehydrogenase
- PF3D7_0818900: PfHsp70-1
- PF3D7_0917900: PfHsp70-2
- PF3D7_0708400: heat shock protein 90
- PF3D7_1222300: endoplasmin, putative
- PF3D7_1311800: M1-family alanyl aminopeptidase
- PF3D7_1343000: phosphoethanolamine N-methyltransferase
- PF3D7_0922500: phosphoglycerate kinase
- PF3D7_0826700: receptor for activated c kinase
- PF3D7_1468700
- PF3D7_0922200: S-adenosylmethionine synthetase
- PF3D7_1149100: Plasmodium exported protein, unknown function
- PF3D7_0818200: 14-3-3 protein
- PF3D7_1246200: actin I
- PF3D7_0913200: elongation factor 1-beta
- PF3D7_1451100: elongation factor 2
- PF3D7_1444800: fructose-bisphosphate aldolase
- PF3D7_1134000: PfHsp70-3
- PF3D7_1118200
- PF3D7_0925900: lipocalin, lcn
- PF3D7_1324900: L-lactate dehydrogenase
- PF3D7_0930300: merozoite surface protein 1
- PF3D7_0608800: ornithine aminotransferase
- PF3D7_1302100: gamete antigen 27/25
- PF3D7_0827900: protein disulfide isomerase
- PF3D7_0626800: pyruvate kinase
- PF3D7_1439900: triosephosphate isomerase
- PF3D7_0307100: 40S ribosomal protein S12, putative
- PF3D7_1130200: 60S ribosomal protein P0
- PF3D7_1029600: adenosine deaminase
- PF3D7_0708800
- PF3D7_1357000: elongation factor 1-alpha
- PF3D7_1121600: parasitophorous vacuole membrane antigen QF 116 exported protein 1 circumsporozoite-related antigen
- PF3D7_1360800: falcilysin
- PF3D7_1117700: GTP-binding nuclear protein RAN/TC4
- PF3D7_1033400: haloacid dehalogenase-like hydrolase
- PF3D7_0624000: hexokinase
- PF3D7_0511000: translationally-controlled tumor protein homolog
- PF3D7_1015600: heat shock protein 60
- PF3D7_1120100: phosphoglycerate mutase, putative
- PF3D7_1361900: proliferating cell nuclear antigen 1
- PF3D7_0513300
- PF3D7_1438900: thioredoxin peroxidase 1
- PF3D7_1016300: glycophorin binding protein
- PF3D7_1226300: haloacid dehalogenase-like hydrolase, putative
- PF3D7_1115600: peptidyl-prolyl cis-trans isomerase
- PF3D7_0209800
- PF3D7_1204300: eukaryotic translation initiation factor 5A
- PF3D7_0626700: ATPase, putative
- PF3D7_1012400: hypoxanthine-guanine phosphoribosyltransferase
- PF3D7_1203700: nucleosome assembly protein
- PF3D7_1407900: plasmepsin I
- PF3D7_0317000: proteasome subunit alpha type-3, putative
- PF3D7_0419600: ran-specific GTPase-activating protein 1, putative
- PF3D7_1311900: V-type proton ATPase catalytic subunit A
- PF3D7_1026800: 40S ribosomal protein S2
- PF3D7_1108600: endoplasmic reticulum-resident calcium binding protein
- PF3D7_1471100: exported protein 2
- PF3D7_1115700: cysteine proteinase falcipain 2a falcipain 2
- PF3D7_1115300: falcipain 2' cysteine proteinase falcipain 2b
- PF3D7_0929400: high molecular weight rhoptry protein 2
- PF3D7_1105800
- PF3D7_1347500: DNA/RNA-binding protein Alba 4
- PF3D7_1350100
- PF3D7_1027300: peroxiredoxin merozoite capping protein 1
- PF3D7_1407800: plasmepsin IV
- PF3D7_1353800: proteasome subunit alpha type-4, putative
- PF3D7_0610800
- PF3D7_1038000: antigen UB05
- PF3D7_0108000
- PF3D7_1127100: deoxyuridine 5'-triphosphate nucleotidohydrolase dUTP pyrophosphatase
- PF3D7_0814200: DNA/RNA-binding protein Alba 1
- PF3D7_0532100
- PF3D7_1434300: Hsp70/Hsp90 organizing protein
- PF3D7_1346300
- PF3D7_1403900: serine/threonine protein phosphatase cpped1
- PF3D7_1408000: plasmepsin II
- PF3D7_1408100: plasmepsin III histo-aspartic protease
- PF3D7_0932200: profilin
- PF3D7_1474800: proteasome subunit alpha type-1, putative
- PF3D7_0727400: proteasome subunit alpha type-5, putative
- PF3D7_1410400: rhoptry-associated protein 1
- PF3D7_1132200: T-complex protein 1 subunit alpha
- PF3D7_0308200: T-complex protein 1 subunit eta
- PF3D7_1357800: T-complex protein 1 subunit delta, tcp-1-delta
- PF3D7_1103100: 60S acidic ribosomal protein P1, putative
- PF3D7_1011400: proteasome subunit beta type-5
- PF3D7_0722400: OBG-like ATPase 1, putative
- PF3D7_0319600
- PF3D7_0716800: eukaryotic translation initiation factor 3 subunit I, putative
- PF3D7_1344200: PfHsp70-y
- PF3D7_1427900: leucine-rich repeat protein
- PF3D7_0627500: protein DJ-1
- PF3D7_0511800: inositol-3-phosphate synthase
- PF3D7_0931800: proteasome subunit beta type-6, putative
- PF3D7_0608500: proteasome subunit alpha type-2, putative
- PF3D7_1353900: proteasome subunit alpha type-7, putative
- PF3D7_0320300
- PF3D7_0220200
- PF3D7_1211800: polyubiquitin
- PF3D7_0306900: 40S ribosomal protein S23, putative
- PF3D7_0219400: ribosome associated membrane protein RAMP4, putative
- PF3D7_0516900: 60S ribosomal protein L2
- PF3D7_0413600: 26S protease regulatory subunit 6B, putative; 26S proteasome AAA-ATPase subunit RPT3
- PF3D7_0816600: chaperone protein ClpB1
- PF3D7_0322000: peptidyl-prolyl cis-trans isomerase
- PF3D7_1247400
- PF3D7_0918000: glideosome-associated protein 50 secreted acid phosphatase
- PF3D7_0621800: nascent polypeptide-associated complex subunit alpha, putative
- PF3D7_0718500
- PF3D7_1134100: protein disulfide isomerase, putative
- PF3D7_1357900: pyrroline-5-carboxylate reductase, putative
- PF3D7_0207600: serine repeat antigen 5
- PF3D7_1367000: suppressor of kinetochore protein 1, putative
- PF3D7_0903700: alpha tubulin 1
- PF3D7_1317800: 40S ribosomal protein S19
- PF3D7_1110700: actin-like protein, putative
- PF3D7_0815600: eukaryotic translation initiation factor 3 subunit G, putative
- PF3D7_0501100: co-chaperone j domain protein jdp
- PF3D7_1123900: 13 kda ribonucleoprotein-associated protein, putative
- PF3D7_1116000
- PF3D7_1332800: eukaryotic translation initiation factor 6, putative
- PF3D7_0302500
- PF3D7_0905400
- PF3D7_1437900: HSP40, subfamily A
- PF3D7_0423800
- PF3D7_1461400: morn repeat protein, putative
- PF3D7_1335100: merozoite surface protein 7
- PF3D7_0501600
- PF3D7_0501500
- PF3D7_1437200: ribonucleoside-diphosphate reductase large subunit, putative
- PF3D7_1008700: tubulin beta chain

Category: Genetic Information Processing > Transcription- Biogenesis of RNA
